Scgb2b2, secretoglobin, family 2B, member 2 (Mus musculus)
==========================================================

Lipid-related gene in the LIPID MAPS Proteome Database (LMP005440). Gene ID 381970. UniProt G5E8B4.

Synonyms: Abpbg2; Abpe; lacrimal
Map Location: 7 B1 7
GO component: extracellular space (IEA)
Domains: Allergen_Fel_d_1_chain2; Secretoglobin